Carbon Tetrachloride
Cricetinae, Comparative Toxicogenomics Database, MeSH D002251

Carbon Tetrachloride results in increased expression of mRNA:
- DDIT3 (PMID 19013231)
